Schematic presentation of Nrf2-ARE pathway
Anti-cancer and potential chemopreventive actions of ginseng by activating Nrf2 (NFE2L2) anti-oxidative stress/anti-inflammatory pathways. Constance Lay-Lay Saw, et al. Chin Med. 2010;5:37-37. PMC2990743, F2

Schematic presentation of Nrf2-ARE pathway. In the cytoplasm, under basal level, newly synthesized Nrf2 is constitutively bound to Keap1 forming a dimer, Nrf2-Keap1. Keap1 is a cytosolic protein that inhibits Nrf2 signalling by promoting Nrf2 degradation through proteasomal pathway. When oxidants such as ROS, RNS and dietary chemopreventive compounds react with redox reactive cysteines in Keap1, Nrf2 will be released from Keap1, hence allowing the transcriptional factor Nrf2 to translocate to the nucleus. In the nucleus, Nrf2 dimerizes with basic leucine zipper partners (bZip) such as small MAF-family proteins and bind to ARE, which is located in the promoter of the phase II and antioxidative genes, triggering the transcription of ARE-regulated genes. The critical role of Nrf2 in protecting cells/subjects from neoplastic transformation when subject to oxidative stress and carcinogens is performed by enhancing the expression of detoxifying metabolizing enzymes and maintaining oxidative stress homeostasis by producing antioxidant enzymes. Application of chemopreventive compounds can further enhance the expression of phase II detoxifying and antioxidant enzymes by up-regulating the Nrf2-ARE expression.

Automatic matches of the figure's words to Homo sapiens gene names (unchecked): GSTA3, GSTA1, KEAP1, GSTP1, GSTM2, GSTA5, GSTO1, GSTA2, GSTA4, GSTM1, GSTT2B, GSTZ1, GSTT2, GSTM3, GSTO2, GSTM5, GSTM4, GSTK1
